Organism: Homo sapiens

Steps (the source gives no order; links and order are inferred where one step's product is used by another):

1.
Equation: PLC-gamma (PLCG1) -> PLC-gamma (PLCG1) {active}
Catalysed by: P2Y2 (P2RY2) [plasma membrane]
Leads to: step 2

2.
Equation: PIP2 -> IP3 + DAG
Catalysed by: PLC-gamma (PLCG1) {active}
Leads to: step 6, step 8

3. Transport
Equation: calcium [extracellular region] -> calcium [cytoplasm]
Catalysed by: ionomycin
Leads to: step 4, step 6, step 7, step 8

4.
Equation: PKC-beta (PRKCB) -> PKC-beta (PRKCB) {active}
Catalysed by: Phorbol Esters | calcium [cytoplasm]
Leads to: step 5

5.
Equation: PKC-alpha (PRKCA) {active} + PKC-beta (PRKCB) {active} -> PKC-beta (PRKCB) + PKC-alpha (PRKCA)
Catalysed by: Phorbol Esters
Positive regulators: the process overnight exposure
Leads to: step 4, step 6, step 7, step 8

6.
Equation: PKC-alpha (PRKCA) -> PKC-alpha (PRKCA) {active}
Catalysed by: DAG | calcium [cytoplasm]
Leads to: step 5

7.
Equation: PKC-alpha (PRKCA) -> PKC-alpha (PRKCA) {active}
Catalysed by: Phorbol Esters | calcium [cytoplasm]
Leads to: step 5

8.
Equation: PKC-beta (PRKCB) -> PKC-beta (PRKCB) {active}
Catalysed by: calcium [cytoplasm] | DAG
Leads to: step 5

Participating genes (4): P2RY2, PLCG1, PRKCA, PRKCB

These steps make up the pathway: ionomycin and phorbal ester signaling pathway
BioCarta (as imported by the Pathway Interaction Database) ionpathway